P2rx1 (MGI:MGI:1098235)
Organism: Mus musculus
Type: Gene Ontology causal activity model

Annotated activities:
- P2rx1 acts causally upstream of or within obsolete positive regulation of cysteine-type endopeptidase activity [direct assay: PMID 16325464]
- P2rx1 acts causally upstream of or within regulation of smooth muscle contraction [mutant phenotype: PMID 10638758, PMID 11570704]
- P2rx1 acts causally upstream of or within ceramide biosynthetic process (occurs in immature alpha-beta T cell) [direct assay: PMID 16325464]
- P2rx1 acts causally upstream of or within response to ATP [mutant phenotype: PMID 14722245]
- P2rx1 acts causally upstream of or within platelet activation [mutant phenotype: PMID 12913094]
- P2rx1 acts causally upstream of or within response to ATP (occurs in renal artery) [mutant phenotype: PMID 14679185]
- P2rx1 acts causally upstream of or within regulation of calcium ion transport [mutant phenotype: PMID 16920810]
- P2rx1 acts causally upstream of or within monoatomic ion transport [sequence orthology: GO_REF:0000008]
- P2rx1 acts causally upstream of or within regulation of vasoconstriction [mutant phenotype: PMID 14679185]
- P2rx1 acts causally upstream of or within obsolete response to organic substance [mutant phenotype: PMID 15914557]
- P2rx1 acts causally upstream of or within regulation of vascular associated smooth muscle contraction [mutant phenotype: PMID 16920810]
- P2rx1 acts causally upstream of or within serotonin secretion by platelet (occurs in platelet) [mutant phenotype: PMID 12913094]
- P2rx1 acts causally upstream of or within insemination [mutant phenotype: PMID 10638758]
- P2rx1 acts causally upstream of or within monoatomic ion transport (occurs in muscle of ductus deferens; occurs in smooth muscle cell) [mutant phenotype: PMID 10638758]
- P2rx1 acts causally upstream of or within positive regulation of monoatomic ion transport [mutant phenotype: PMID 15914557]
- P2rx1 has monoatomic cation channel activity; occurs in muscle of ductus deferens; occurs in smooth muscle cell [mutant phenotype: PMID 10638758]
- P2rx1 has monoatomic cation channel activity [sequence orthology: GO_REF:0000008]
- P2rx1 has purinergic nucleotide receptor activity [sequence orthology: GO_REF:0000008]
- P2rx1 has purinergic nucleotide receptor activity; occurs in muscle of ductus deferens; occurs in smooth muscle cell [mutant phenotype: PMID 10638758]
Other statements:
- P2rx1 (located in external side of plasma membrane (part of bladder; part of smooth muscle cell)) [direct assay: PMID 11570704]
- P2rx1 (located in postsynaptic membrane (part of muscle of ductus deferens; part of smooth muscle cell)) [direct assay: PMID 11668586]